microRNA: hsa-miR-6778-5p
Species: Homo sapiens
Database: miRTarBase
Content: experimentally tested microRNA to target interactions; genes are those of the organism named

Weak evidence from HITS-CLIP, PMID 19536157 (2):
- ABI2 (abl interactor 2)
- SCAND3 (SCAN domain containing 3)

Weak evidence from HITS-CLIP, PMID 23313552 (7):
PDGFRA GEMIN4 SIT1 DENR PARP2 ZMIZ1 SLC27A1

Weak evidence from HITS-CLIP, PMID 23706177 (1):
EIF4A3

Weak evidence from HITS-CLIP, PMID 23824327 (15):
AHR ARHGAP18 ATP1B4 CCDC149 CRTAP EGFLAM GPC4 ING1 LONRF2 PKHD1 RABGEF1 STK4 TMEM50A TMTC1 TRIM65

Weak evidence from HITS-CLIP, PMID 24906430 (2):
BICD2, UBLCP1

Weak evidence from HITS-CLIP, PMID 28735896 (2):
- AMFR (autocrine motility factor receptor)
- LAD1 (ladinin 1)

Weak evidence from PAR-CLIP, PMID 20371350 (9):
POLDIP2, GPRC5C, GCFC2, EPM2AIP1, ARPC3, DNAJC24, PLAGL2, CACNA1C, DNAH10OS

Weak evidence from PAR-CLIP, PMID 21572407 (3):
EXT1, RAB10, VMA21

Weak evidence from PAR-CLIP, PMID 22012620 (5):
TAFA3, RAB32, ANTXR2, MCFD2, SRD5A1

Weak evidence from PAR-CLIP, PMID 22100165 (3):
CDH6 KLF7 RPL12

Weak evidence from PAR-CLIP, PMID 23446348 (7):
NLRP9, SUMF2, TMEM167A, KHSRP, ZNF703, DNAJC8, ZNF207

Weak evidence from PAR-CLIP, PMID 23592263 (71):
ACADSB, ATAD5, CDC5L, CDCP1, CEP120, CES3, CIAPIN1, COL5A1, COLGALT1, CRISPLD2, CRLF3, CTDNEP1, CYP2W1, DCAF8, EFNA3, EFTUD2, EPHB2, FAM131B, FBXL18, FURIN, GNL1, GRK2, HOXC4, KCNK3, KLHDC8A,
KLK10, LIMD1, LRRC20, MIGA2, MRAS, MRPS27, MYLIP, NACC1, NEGR1, ONECUT3, PCYT1A, PDE7B, PFKFB3, PGAM4, PGM2L1, PHF12, PITPNA, PLXND1, PMP22, PNPLA6, PPARA, PRICKLE1, PRR12, PSMD11, PTP4A1,
RAB2B, RARA, REPIN1, RFT1, RHOA, RNASEH2B, RPRM, SLC11A1, SREK1IP1, TM6SF2, TNFRSF10B, TNFRSF10D, TOMM20, TP53, UST, VGLL4, VPS39, WNK2, XRCC6, YWHAE, ZER1

Weak evidence from PAR-CLIP, PMID 24398324 (2):
E2F6 ZBTB22

Weak evidence from PAR-CLIP, PMID 26701625 (57):
- ABL1 (ABL proto-oncogene 1, non-receptor tyrosine kinase)
- ADGRL1 (adhesion G protein-coupled receptor L1)
- ADRM1 (ADRM1 26S proteasome ubiquitin receptor)
- AGAP1 (ArfGAP with GTPase domain, ankyrin repeat and PH domain 1)
- AHDC1 (AT-hook DNA binding motif containing 1)
- ALDOA (aldolase, fructose-bisphosphate A)
- ANKRD52 (ankyrin repeat domain 52)
- ASB6 (ankyrin repeat and SOCS box containing 6)
- BCL2L1 (BCL2 like 1)
- CAMTA2 (calmodulin binding transcription activator 2)
- CBX6 (chromobox 6)
- CDKN1A (cyclin dependent kinase inhibitor 1A)
- CRY2 (cryptochrome circadian regulator 2)
- DBNDD1 (dysbindin domain containing 1)
- DIAPH1 (diaphanous related formin 1)
- DUSP4 (dual specificity phosphatase 4)
- GIGYF1 (GRB10 interacting GYF protein 1)
- GPRC5A (G protein-coupled receptor class C group 5 member A)
- HDGF (heparin binding growth factor)
- HNRNPU (heterogeneous nuclear ribonucleoprotein U)
- HOXB6 (homeobox B6)
- HSP90AB1 (heat shock protein 90 alpha family class B member 1)
- IP6K1 (inositol hexakisphosphate kinase 1)
- KLC2 (kinesin light chain 2)
- KLHDC10 (kelch domain containing 10)
- KMT2D (lysine methyltransferase 2D)
- LIMK1 (LIM domain kinase 1)
- LNX2 (ligand of numb-protein X 2)
- MAPKAPK2 (MAPK activated protein kinase 2)
- MLLT1 (MLLT1 super elongation complex subunit)
- MYH9 (myosin heavy chain 9)
- NPLOC4 (NPL4 homolog, ubiquitin recognition factor)
- NRGN (neurogranin)
- NUDT3 (nudix hydrolase 3)
- PGAM1 (phosphoglycerate mutase 1)
- PHC2 (polyhomeotic homolog 2)
- PISD (phosphatidylserine decarboxylase)
- PLD3 (phospholipase D family member 3)
- PLK1 (polo like kinase 1)
- PLXNA1 (plexin A1)
- POLR2E (RNA polymerase II, I and III subunit E)
- RAB1B (RAB1B, member RAS oncogene family)
- RUSF1 (RUS family member 1)
- SART3 (spliceosome associated factor 3, U4/U6 recycling protein)
- SEC61A1 (SEC61 translocon subunit alpha 1)
- SELENON (selenoprotein N)
- SETD1B (SET domain containing 1B, histone lysine methyltransferase)
- SMCR8 (SMCR8-C9orf72 complex subunit)
- SPRY4 (sprouty RTK signaling antagonist 4)
- SPSB1 (splA/ryanodine receptor domain and SOCS box containing 1)
- SRD5A3 (steroid 5 alpha-reductase 3)
- SUSD6 (sushi domain containing 6)
- TFAP4 (transcription factor AP-4)
- TGFBR3L (transforming growth factor beta receptor 3 like)
- TRIM28 (tripartite motif containing 28)
- YWHAZ (tyrosine 3-monooxygenase/tryptophan 5-monooxygenase activation protein zeta)
- ZNF251 (zinc finger protein 251)

Weak evidence from PAR-CLIP, PMID 27292025 (6):
ATP5F1A, BCL2L11, GPRC5B, IGSF8, PRR5-ARHGAP8, YPEL2
